A KEGG ortholog group

[Functional classification]
* KEGG Orthology (KO) > Brite Hierarchies > Protein families: genetic information processing > Transfer RNA biogenesis
* Enzymes > 5. Isomerases > 5.4  Intramolecular transferases > 5.4.99  Transferring other groups > 5.4.99.28  this ortholog
* Transfer RNA biogenesis > Eukaryotic type > tRNA modification factors > Psudouridine synthases

Name of this ortholog: tRNA pseudouridine32 synthase
KEGG ortholog K15454
Symbol: PUS9
EC: 5.4.99.28

[Genes in model organisms]
* Saccharomyces cerevisiae (budding yeast): PUS9
* Schizosaccharomyces pombe (fission yeast): pus9

[Cross-references]
* COG: COG0564
* GO: 0009982

[References]
* Behm-Ansmant I et al. Pseudouridylation at position 32 of mitochondrial and cytoplasmic tRNAs requires two distinct enzymes in Saccharomyces cerevisiae. J Biol Chem 279:52998-3006 (2004) doi:10.1074/jbc.M409581200
